protein-glutamate methylesterase (CheD) (EC 3.1.1.61): catalytic mechanism

CheD is a regulatory protein involved in the signal transduction pathways that control bacterial chemotaxis. CheD deamidates receptor glutamine residues contained within a conserved structural motif and also hydrolyses glutamyl-methyl-esters at specific positions on it's target proteins. CheC is a signal-terminating phosphatase which down regulates CheD activity by mimicking the substrate.
Reference protein: CheY-P phosphatase CheC, cheC (Q9X006) of Thermotoga maritima (strain ATCC 43589 / DSM 3109 / JCM 10099 / NBRC 100826 / MSB8); Chemoreceptor glutamine deamidase CheD, cheD (Q9X005) of Thermotoga maritima (strain ATCC 43589 / DSM 3109 / JCM 10099 / NBRC 100826 / MSB8)
Reaction: gamma-methyl L-glutamate residue (CHEBI:82795) + water (CHEBI:15377) => L-glutamate residue (CHEBI:29973) + hydron (CHEBI:15378) + methanol (CHEBI:17790)

Catalytic residues:
- Cys27 (Cys27 in PDB 2f9z chain C, CATH 3.30.1330.200): covalently attached
- Thr21 (Thr21 in PDB 2f9z chain C, CATH 3.30.1330.200): electrostatic stabiliser
- His44 (His44 in PDB 2f9z chain C, CATH 3.30.1330.200): proton shuttle (general acid/base)

Mechanism proposal 1 (rating 3 of 3): A mechanism analogous to that seen in cysteine proteases, such as papain, has been proposed for the deamidation. Cys27 acts as the nucleophile. It attacks the carbonyl carbon of the substrate yielding a tetrahedral intermediate. Ammonia is lost yielding a thioester which is hydrolysed by a water molecule.
Step 1. 
Step 2. 
Step 3. 
Step 4. 
References: A Receptor-Modifying Deamidase in Complex with a Signaling Phosphatase Reveals Reciprocal Regulation (PMID:16469702)
